COASY (CoA synthase)
Signalling relations curated in SPIKE. Organism: Homo sapiens.

- Interacts with: KRT20 (IP) [PMID 16189514]; RPS6KB1 [PMID 15589845]; RPS6KB2 [PMID 15589845]